SMURF1
Organism: Homo sapiens

Complexes listed under this subunit:
SMURF1 x4 [PDB; PDB:9fsk]
PARD6/SMURF1: SMURF1, PARD6A [Compleat, SIGNOR; PMID 15761148]
Ubiquitin E3 ligase (SMAD7, SMURF1): SMAD7, SMURF1 [CORUM, Compleat, PDB; PMID 11278251; PDB:2ltx]
Ubiquitin E3 ligase (SMAD7, SMURF1) - TGFBR1: SMAD7, TGFBR1, SMURF1 [CORUM, Compleat; PMID 11278251]
Ubiquitin E3 ligase (SMAD7-SMURF1) - TGF(beta): SMAD7, TGFBR1, TGFBR2, SMURF1 [CORUM, Compleat; PMID 11278251]